EC 1.4.3.4: monoamine oxidase (BRENDA) (part 31 of 32)

Names used (continued):
- monoamine oxidase A; Homo sapiens, Rattus norvegicus, Gallus gallus, Oryctolagus cuniculus, Macaca fuscata, Mus musculus, Bos taurus, Macaca mulatta, Macaca fascicularis, Macaca radiata, Saimiri sciureus, Callithrix jacchus, Pongo pygmaeus, Saguinus oedipus, Cebus albifrons, Macaca nemestrina, Gorilla gorilla, Mandrillus sphinx, Macaca cyclopis, Macaca sinica, Macaca assamensis, Macaca arctoides, Macaca thibetana, Pan troglodytes, Hylobates lar, Miopithecus talapoin, Trachypithecus francoisi, Colobus guereza, Macaca sylvanus, Macaca silenus, Macaca brunnescens, Macaca hecki, Macaca nigra, Macaca ochreata, Macaca tonkeana, Macaca maura, Papio anubis [Li 2002, Ma 2004a, Ramsay 2002, Nicotra 2002, Edmondson 2004, Geha 2002, Markoglou 2004, Ma 2004b, Egashira 2003, Guimaraes 2003, Nakagawasai 2004, Dittmann 2004, Ucar 2005, Jones 2005, Ochiai 2006, Tao 2005, Rimoldi 2005, Hubalek 2005, Huh 2005, Vishnivetskaya 2007, Li 2007, Li 2008b, Philibert 2008, Palaska 2008, Lin 2008]
- monoamine oxidase A; further papers [Upadhyay 2008a, Bour 2007, Xu 2007, Malmberg 2008, Wu 2007, Birgner 2008, Hewton 2007, Hampp 2008, Zhao 2008, Nilsson 2008, Huang 2008, Chimenti 2008, Izumi 2007, Coatrieux 2007, Hong 2008, Herraiz 2007, Kay 2007, Binda 2007, La Regina 2007, Cruz 2007, Alia-Klein 2008a, Ramadan 2007, Kersting 2007, Sjoeberg 2008, Frazzetto 2007]
- monoamine oxidase A; further papers [Domschke 2008, Lee 2008a, Osman 2008, Binda 2008, Upadhyay 2009, Gooden 2008, Zhao 2009, Wu 2009, Dunn 2008, Wang 2009a, Yoo 2009, Wang 2009b, van der Vegt 2009, Real 2009, Edmondson 2009, Strydom 2010, Pisani 2009, Dreiseitel 2009, Wang 2011, Koc 2014, Tzvetkov 2017, Bonaiuto 2013, Ahmad 2018, Qhobosheane 2019, Cheng 2019]
- monoamine oxidase A (isoform); Rattus norvegicus [Wang 2009b, Pisani 2013]
- monoamine oxidase B; Gallus gallus, Homo sapiens, Bos taurus, Macaca fuscata, Rattus norvegicus, Papio hamadryas, Ovis aries, Equus caballus, Mus musculus, Macaca mulatta, Macaca radiata, Saimiri sciureus, Pan troglodytes, Callithrix jacchus, Pongo pygmaeus, Saguinus oedipus, Cebus albifrons, Macaca nemestrina, Gorilla gorilla, Mandrillus sphinx, Macaca cyclopis, Macaca sinica, Macaca assamensis, Macaca arctoides, Macaca thibetana, Hylobates lar, Miopithecus talapoin, Trachypithecus francoisi, Colobus guereza, Macaca sylvanus, Macaca silenus, Macaca brunnescens, Macaca hecki, Macaca nigra, Macaca ochreata, Macaca tonkeana, Macaca maura, Papio sp., Papio anubis [Nicotra 2002, Edmondson 2004, Binda 2004a, Lee 2002, Geha 2002, Markoglou 2004, Binda 2004b, Egashira 2003, Guimaraes 2003, Binda 2002, Binda 2003, Ucar 2005, Li 2006, Ochiai 2006, Tao 2005, Rimoldi 2005, Novaroli 2005, Vlok 2006, Hubalek 2005, Huh 2005, Berggren 2007, Pombo 2008, Li 2008a, Gao 2008, Palaska 2008]
- monoamine oxidase B; further papers [Harkcom 2007, Upadhyay 2008a, Bour 2007, van den Berg 2007, Ogunrombi 2008, Malmberg 2008, Birgner 2008, Nilsson 2008, Chimenti 2008, Izumi 2007, Ballesteros 2008, Hong 2008, Herraiz 2007, Binda 2007, La Regina 2007, Akyuez 2007, Ogunrombi 2007, Gabilondo 2008, Ramadan 2007, Cicin-Sain 2007, Tadic 2007, Upadhyay 2008b, Osman 2008, Binda 2008, Upadhyay 2009]
- monoamine oxidase B; further papers [Gooden 2008, Prins 2009, Milczek 2008, Petzer 2009, Ravikumar 2010, Edmondson 2009, Geldenhuys 2010, Manley-King 2009, Strydom 2010, Luehr 2010, Chimenti 2010a, Hu 2010, Pisani 2009, Dreiseitel 2009, Koc 2014, Tzvetkov 2017, Bonaiuto 2013, Dasgupta 2017, Sampaio 2016, Ahmad 2018, Qhobosheane 2019, Cheng 2019, Reis 2018]
- monoamine oxidase B (isoform); Rattus norvegicus [Pisani 2013]
- monoamine oxidase N; Aspergillus niger [Herter 2018, Li 2017]
- monoamine oxidase type B; Homo sapiens [Muck-Seler 2008]
- monoamine oxidase-A; Rattus norvegicus, Homo sapiens, Mus musculus [Dar 2005, Brummett 2008, Shen 2010, Goren 2010, Sun 2013]
- monoamine oxidase-B; Homo sapiens, Mesocricetus auratus, Rattus norvegicus [Toprakci 2005, Bissel 2008, Adjou 2008, Goren 2010, McDonald 2010, Mathew 2015, Sun 2013, Yang 2017]
- monoamine oxidaseA; Homo sapiens [Nilsson 2007]
- monoamine oxidases A; Homo sapiens [Alcaro 2010, Chimenti 2009a, Chimenti 2009b]
- monoamine oxidases B; Homo sapiens [Alcaro 2010, Chimenti 2009a, Chimenti 2009b]
- monoamine-oxidase-A; Homo sapiens [Alia-Klein 2008b]
- monoamine: O2-oxidoreductase, deaminated; Oncorhynchus keta [Basova 2015]
- monoamine: O2-oxidoreductase, deaminating; Huso huso, Acipenser gueldenstaedtii, Acipenser persicus, Acipenser stellatus [Yagodina 2013b]
- monoamine: O2-oxidoreductase: deaminating; Katsuwonus pelamis [Basova 2013b]
- monoamine:O2 oxidoreductase, deaminating; Todarodes pacificus [Yagodina 2009]
- monoamine:O2-oxidoreductase deaminating; Coregonus lavaretus ludoga [Basova 2011]

References:
[Li 2002] Li, M.; Hubalek, F.; Newton-Vinson, P.; Edmondson, D.E. High-level expression of human liver monoamine oxidase A in Pichia pastoris: comparison with the enzyme expressed in Saccharomyces cerevisiae (2002), Protein Expr. Purif., 24, 152-162.
[Ma 2004a] Ma, J.; Kubota, F.; Yoshimura, M.; Yamashita, E.; Nakagawa, A.; Ito, A.; Tsukihara, T. Crystallization and preliminary crystallographic analysis of rat monoamine oxidase A complexed with clorgyline (2004), Acta Crystallogr. Sect. D, 60, 317-319.
[Ramsay 2002] Ramsay, R.R.; Hunter, D.J. Inhibitors alter the spectrum and redox properties of monoamine oxidase A (2002), Biochim. Biophys. Acta, 1601, 178-184.
[Nicotra 2002] Nicotra, A.; Falasca, L.; Senatori, O.; Devirgiliis, L.C. Monoamine oxidase A and B activities in embryonic chick hepatocytes: differential regulation by retinoic acid (2002), Cell Biochem. Funct., 20, 87-94.
[Edmondson 2004] Edmondson, D.E.; Mattevi, A.; Binda, C.; Li, M.; Hubalek, F. Structure and mechanism of monoamine oxidase (2004), Curr. Med. Chem., 11, 1983-1993.
[Binda 2004a] Binda, C.; Hubalek, F.; Li, M.; Edmondson, D.E.; Mattevi, A. Crystal structure of human monoamine oxidase B, a drug target enzyme monotopically inserted into the mitochondrial outer membrane (2004), FEBS Lett., 564, 225-228.
[Lee 2002] Lee, Y.; Ling, K.Q.; Lu, X.; Silverman, R.B.; Shepard, E.M.; Dooley, D.M.; Sayre, L.M. 3-Pyrrolines are mechanism-based inactivators of the quinone-dependent amine oxidases but only substrates of the flavin-dependent amine oxidases (2002), J. Am. Chem. Soc., 124, 12135-12143.
[Geha 2002] Geha, R.M.; Chen, K.; Wouters, J.; Ooms, F.; Shih, J.C. Analysis of conserved active site residues in monoamine oxidase A and B and their three-dimensional molecular modeling (2002), J. Biol. Chem., 277, 17209-17216.
[Markoglou 2004] Markoglou, N.; Hsuesh, R.; Wainer, I.W. Immobilized enzyme reactors based upon the flavoenzymes monoamine oxidase A and B (2004), J. Chromatogr. B, 804, 295-302.
[Binda 2004b] Binda, C.; Hubalek, F.; Li, M.; Herzig, Y.; Sterling, J.; Edmondson, D.E.; Mattevi, A. Crystal structures of monoamine oxidase B in complex with four inhibitors of the N-propargylaminoindan class (2004), J. Med. Chem., 47, 1767-1774.
[Ma 2004b] Ma, J.; Yoshimura, M.; Yamashita, E.; Nakagawa, A.; Ito, A.; Tsukihara, T. Structure of rat monoamine oxidase A and its specific recognitions for substrates and inhibitors (2004), J. Mol. Biol., 338, 103-114.
[Egashira 2003] Egashira, T.; Takayama, F.; Sakai, K. Inhibition by Zn2+ of A-form monoamine oxidase in monkey brain mitochondria (2003), J. Pharm. Sci., 91, 239-245.
[Guimaraes 2003] Guimaraes, J.T.; Vindis, C.; Soares-da-Silva, P.; Parini, A. Differential substrate specificity of monoamine oxidase in the rat heart and renal cortex (2003), Life Sci., 73, 955-967.
[Binda 2002] Binda, C.; Newton-Vinson, P.; Hubalek, F.; Edmondson, D.E.; Mattevi, A. Structure of human monoamine oxidase B, a drug target for the treatment of neurological disorders (2002), Nat. Struct. Biol., 9, 22-26.
[Nakagawasai 2004] Nakagawasai, O.; Arai, Y.; Satoh, S.e.; Satoh, N.; Neda, M.; Hozumi, M.; Oka, R.; Hiraga, H.; Tadano, T. Monoamine oxidase and head-twitch response in mice. Mechanisms of alpha-methylated substrate derivatives (2004), Neurotoxicology, 25, 223-232.
[Dittmann 2004] Dittmann, K.; Riese, U.; Hamburger, M. HPLC-based bioactivity profiling of plant extracts: a kinetic assay for the identification of monoamine oxidase-A inhibitors using human recombinant monoamine oxidase-A (2004), Phytochemistry, 65, 2885-2891.
[Binda 2003] Binda, C.; Li, M.; Hubalek, F.; Restelli, N.; Edmondson, D.E.; Mattevi, A. Insights into the mode of inhibition of human mitochondrial monoamine oxidase B from high-resolution crystal structures (2003), Proc. Natl. Acad. Sci. USA, 100, 9750-9755.
[Ucar 2005] Ucar, G.; Tas, C.; Tuemer, A. Monoamine oxidase inhibitory activities of the scorpion Mesobuthus gibbosus (Buthidae) venom peptides (2005), Toxicon, 45, 43-52.
[Jones 2005] Jones, T.Z.; Fleming, P.; Eyermann, C.J.; Gravestock, M.B.; Ramsay, R.R. Orientation of oxazolidinones in the active site of monoamine oxidase (2005), Biochem. Pharmacol., 70, 407-416.
[Li 2006] Li, M.; Binda, C.; Mattevi, A.; Edmondson, D.E. Functional role of the "aromatic cage" in human monoamine oxidase B: structures and catalytic properties of Tyr435 mutant proteins (2006), Biochemistry, 45, 4775-4784.
[Ochiai 2006] Ochiai, Y.; Itoh, K.; Sakurai, E.; Adachi, M.; Tanaka, Y. Substrate selectivity of monoamine oxidase A, monoamine oxidase B, diamine oxidase, and semicarbazide-sensitive amine oxidase in COS-1 expression systems (2006), Biol. Pharm. Bull., 29, 2362-2366.
[Tao 2005] Tao, G.; Irie, Y.; Li, D.J.; Keung, W.M. Eugenol and its structural analogs inhibit monoamine oxidase A and exhibit antidepressant-like activity (2005), Bioorg. Med. Chem., 13, 4777-4788.
[Rimoldi 2005] Rimoldi, J.M.; Puppali, S.G.; Isin, E.; Bissel, P.; Khalil, A.; Castagnoli, N. A novel and selective monoamine oxidase B substrate (2005), Bioorg. Med. Chem., 13, 5808-5813.
[Novaroli 2005] Novaroli, L.; Reist, M.; Favre, E.; Carotti, A.; Catto, M.; Carrupt, P.A. Human recombinant monoamine oxidase B as reliable and efficient enzyme source for inhibitor screening (2005), Bioorg. Med. Chem., 13, 6212-6217.
[Vlok 2006] Vlok, N.; Malan, S.F.; Castagnoli, N.; Bergh, J.J.; Petzer, J.P. Inhibition of monoamine oxidase B by analogues of the adenosine A2A receptor antagonist (E)-8-(3-chlorostyryl)caffeine (CSC) (2006), Bioorg. Med. Chem., 14, 3512-3521.
[Toprakci 2005] Toprakci, M.; Yelekci, K. Docking studies on monoamine oxidase-B inhibitors: estimation of inhibition constants (K(i)) of a series of experimentally tested compounds (2005), Bioorg. Med. Chem. Lett., 15, 4438-4446.
[Hubalek 2005] Hubalek, F.; Binda, C.; Khalil, A.; Li, M.; Mattevi, A.; Castagnoli, N.; Edmondson, D.E. Demonstration of isoleucine 199 as a structural determinant for the selective inhibition of human monoamine oxidase B by specific reversible inhibitors (2005), J. Biol. Chem., 280, 15761-15766.
[Dar 2005] Dar, A.; Khan, K.M.; Ateeq, H.S.; Khan, S.; Rahat, S.; Perveen, S.; Supuran, C.T. Inhibition of monoamine oxidase-A activity in rat brain by synthetic hydrazines: structure-activity relationship (SAR) (2005), J. Enzyme Inhib. Med. Chem., 20, 269-274.
[Huh 2005] Huh, J.W.; Choi, M.M.; Lee, J.H.; Yang, S.J.; Kim, M.J.; Choi, J.; Lee, K.H.; Lee, J.E.; Cho, S.W. Activation of monoamine oxidase isotypes by prolonged intake of aluminum in rat brain (2005), J. Inorg. Biochem., 99, 2088-2091.
[Nilsson 2007] Nilsson, K.W.; Sjoeberg, R.L.; Wargelius, H.L.; Leppert, J.; Lindstroem, L.; Oreland, L. The monoamine oxidase A (MAO-A) gene, family function and maltreatment as predictors of destructive behaviour during male adolescent alcohol consumption (2007), Addiction, 102, 389-398.
[Vishnivetskaya 2007] Vishnivetskaya, G.B.; Skrinskaya, J.A.; Seif, I.; Popova, N.K. Effect of MAO A deficiency on different kinds of aggression and social investigation in mice (2007), Aggress. Behav., 33, 1-6.
[Berggren 2007] Berggren, U.; Eriksson, M.; Fahlke, C.; Blennow, K.; Balldin, J. Different effects of smoking or use of smokeless tobacco on platelet MAO-B activity in type 1 alcohol-dependent subjects (2007), Alcohol Alcohol., 42, 267-271.
[Pombo 2008] Pombo, S.; Levy, P.; Bicho, M.; Ismail, F.; Cardoso, J.M. Neuropsychological function and platelet monoamine oxidase activity levels in type I alcoholic patients (2008), Alcohol Alcohol., 43, 423-430.
[Li 2007] Li, J.; Kang, C.; Zhang, H.; Wang, Y.; Zhou, R.; Wang, B.; Guan, L.; Yang, L.; Faraone, S.V. Monoamine oxidase A gene polymorphism predicts adolescent outcome of attention-deficit/hyperactivity disorder (2007), Am. J. Med. Genet. B Neuropsychiatr. Genet., 144B, 430-433.
[Li 2008a] Li, J.; Wang, Y.; Hu, S.; Zhou, R.; Yu, X.; Wang, B.; Guan, L.; Yang, L.; Zhang, F.; Faraone, S.V. The monoamine oxidase B gene exhibits significant association to ADHD (2008), Am. J. Med. Genet. B Neuropsychiatr. Genet., 147, 370-374.
[Li 2008b] Li, D.; He, L. Meta-study on association between the monoamine oxidase A gene (MAOA) and schizophrenia (2008), Am. J. Med. Genet. B Neuropsychiatr. Genet., 147B, 174-178.
[Philibert 2008] Philibert, R.A.; Gunter, T.D.; Beach, S.R.; Brody, G.H.; Madan, A. MAOA methylation is associated with nicotine and alcohol dependence in women (2008), Am. J. Med. Genet. B Neuropsychiatr. Genet., 147B, 565-570.
[Gao 2008] Gao, X.; Scott, W.K.; Wang, G.; Mayhew, G.; Li, Y.J.; Vance, J.M.; Martin, E.R. Gene-gene interaction between FGF20 and MAOB in Parkinson disease (2008), Ann. Hum. Genet., 72, 157-162.
[Palaska 2008] Palaska, E.; Aydin, F.; Ucar, G.; Erol, D. Synthesis and monoamine oxidase inhibitory activities of 1-thiocarbamoyl-3,5-diphenyl-4,5-dihydro-1H-pyrazole derivatives (2008), Arch. Pharm., 341, 209-215.
[Lin 2008] Lin, Y.M.; Davamani, F.; Yang, W.C.; Lai, T.J.; Sun, H.S. Association analysis of monoamine oxidase A gene and bipolar affective disorder in Han Chinese (2008), Behav. Brain Funct., 4, 21.
[Harkcom 2007] Harkcom, W.T.; Bevan, D.R. Molecular docking of inhibitors into monoamine oxidase B (2007), Biochem. Biophys. Res. Commun., 360, 401-406.
[Upadhyay 2008a] Upadhyay, A.K.; Wang, J.; Edmondson, D.E. Comparison of the structural properties of the active site cavities of human and rat monoamine oxidase A and B in their soluble and membrane-bound forms (2008), Biochemistry, 47, 526-536.
[Bour 2007] Bour, S.; Daviaud, D.; Gres, S.; Lefort, C.; Prevot, D.; Zorzano, A.; Wabitsch, M.; Saulnier-Blache, J.S.; Valet, P.; Carpene, C. Adipogenesis-related increase of semicarbazide-sensitive amine oxidase and monoamine oxidase in human adipocytes (2007), Biochimie, 89, 916-925.
[Brummett 2008] Brummett, B.H.; Boyle, S.H.; Siegler, I.C.; Kuhn, C.M.; Surwit, R.S.; Garrett, M.E.; Collins, A.; Ashley-Koch, A.; Williams, R.B. HPA axis function in male caregivers: Effect of the monoamine oxidase-A gene promoter (MAOA-uVNTR) (2008), Biol. Psychol., 79, 250-255.
[van den Berg 2007] van den Berg, D.; Zoellner, K.R.; Ogunrombi, M.O.; Malan, S.F.; TerreBlanche, G.; Castagnoli, N.; Bergh, J.J.; Petzer, J.P. Inhibition of monoamine oxidase B by selected benzimidazole and caffeine analogues (2007), Bioorg. Med. Chem., 15, 3692-3702.
[Ogunrombi 2008] Ogunrombi, M.O.; Malan, S.F.; Terreblanche, G.; Castagnoli, N.; Bergh, J.J.; Petzer, J.P. Structure-activity relationships in the inhibition of monoamine oxidase B by 1-methyl-3-phenylpyrroles (2008), Bioorg. Med. Chem., 16, 2463-2472.
[Bissel 2008] Bissel, P.; Khalil, A.; Rimoldi, J.M.; Igarashi, K.; Edmondson, D.; Miller, A.; Castagnoli, N. Stereochemical studies on the novel monoamine oxidase B substrates (1R,6S)- and (1S,6R)-3-methyl-6-phenyl-3-aza-bicyclo[4.1.0]heptane (2008), Bioorg. Med. Chem., 16, 3557-3564.
[Xu 2007] Xu, X.; Brookes, K.; Chen, C.; Huang, Y.; Wu, Y.; Asherson, P. Association study between the monoamine oxidase A gene and attention deficit hyperactivity disorder in Taiwanese samples (2007), BMC Psychiatry, 7, 10.
[Malmberg 2008] Malmberg, K.; Wargelius, H.L.; Lichtenstein, P.; Oreland, L.; Larsson, J.O. ADHD and disruptive behavior scores - associations with MAO-A and 5-HTT genes and with platelet MAO-B activity in adolescents (2008), BMC Psychiatry, 8, 28.
[Wu 2007] Wu, Y.H.; Fischer, D.F.; Swaab, D.F. A promoter polymorphism in the monoamine oxidase A gene is associated with the pineal MAOA activity in Alzheimers disease patients (2007), Brain Res., 1167, 13-19.
[Birgner 2008] Birgner, C.; Kindlundh-Hoegberg, A.M.; Oreland, L.; Alsioe, J.; Lindblom, J.; Schioeth, H.B.; Bergstroem, L. Reduced activity of monoamine oxidase in the rat brain following repeated nandrolone decanoate administration (2008), Brain Res., 1219, 103-110.
[Hewton 2007] Hewton, R.; Salem, A.; Irvine, R.J. Potentiation of 3,4-methylenedioxymethamphetamine-induced 5-HT release in the rat substantia nigra by clorgyline, a monoamine oxidase A inhibitor (2007), Clin. Exp. Pharmacol. Physiol., 34, 1051-1057.
[Hampp 2008] Hampp, G.; Ripperger, J.A.; Houben, T.; Schmutz, I.; Blex, C.; Perreau-Lenz, S.; Brunk, I.; Spanagel, R.; Ahnert-Hilger, G.; Meijer, J.H.; Albrecht, U. Regulation of monoamine oxidase A by circadian-clock components implies clock influence on mood (2008), Curr. Biol., 18, 678-683.
[Zhao 2008] Zhao, H.; Nolley, R.; Chen, Z.; Reese, S.W.; Peehl, D.M. Inhibition of monoamine oxidase A promotes secretory differentiation in basal prostatic epithelial cells (2008), Differentiation, 76, 820-830.
[Nilsson 2008] Nilsson, K.W.; Wargelius, H.L.; Sjoeberg, R.L.; Leppert, J.; Oreland, L. The MAO-A gene, platelet MAO-B activity and psychosocial environment in adolescent female alcohol-related problem behaviour (2008), Drug Alcohol Depend., 93, 51-62.
[Huang 2008] Huang, S.Y.; Lin, M.T.; Shy, M.J.; Lin, W.W.; Lin, F.Y.; Lu, R.B. Neither single-marker nor haplotype analyses support an association between monoamine oxidase A gene and bipolar disorder (2008), Eur. Arch. Psychiatry Clin. Neurosci., 258, 350-356.
[Chimenti 2008] Chimenti, F.; Fioravanti, R.; Bolasco, A.; Manna, F.; Chimenti, P.; Secci, D.; Rossi, F.; Turini, P.; Ortuso, F.; Alcaro, S.; Cardia, M.C. Synthesis, molecular modeling studies and selective inhibitory activity against MAO of N1-propanoyl-3,5-diphenyl-4,5-dihydro-(1H)-pyrazole derivatives (2008), Eur. J. Med. Chem., 43, 2262-2267.
[Izumi 2007] Izumi, T.; Iwamoto, N.; Kitaichi, Y.; Kato, A.; Inoue, T.; Koyama, T. Effects of co-administration of antidepressants and monoamine oxidase inhibitors on 5-HT-related behavior in rats (2007), Eur. J. Pharmacol., 565, 105-112.
[Ballesteros 2008] Ballesteros, J.; Maeztu, A.I.; Callado, L.F.; Meana, J.J.; Gutierrez, M. Specific binding of [3H]Ro 19-6327 (lazabemide) to monoamine oxidase B is increased in frontal cortex of suicide victims after controlling for age at death (2008), Eur. Neuropsychopharmacol., 18, 55-61.
[Coatrieux 2007] Coatrieux, C.; Sanson, M.; Negre-Salvayre, A.; Parini, A.; Hannun, Y.; Itohara, S.; Salvayre, R.; Auge, N. MAO-A-induced mitogenic signaling is mediated by reactive oxygen species, MMP-2, and the sphingolipid pathway (2007), Free Radic. Biol. Med., 43, 80-89.
[Hong 2008] Hong, K.W.; Hayasaka, I.; Murayama, Y.; Ito, S.; Inoue-Murayama, M. Comparative analysis of monoamine oxidase intronic polymorphisms in primates (2008), Gene, 418, 9-14.
[Herraiz 2007] Herraiz, T. Identification and occurrence of beta-carboline alkaloids in raisins and inhibition of monoamine oxidase (MAO) (2007), J. Agric. Food Chem., 55, 8534-8540.
[Kay 2007] Kay, C.W.; El Mkami, H.; Molla, G.; Pollegioni, L.; Ramsay, R.R. Characterization of the covalently bound anionic flavin radical in monoamine oxidase A by electron paramagnetic resonance (2007), J. Am. Chem. Soc., 129, 16091-16097.
[Binda 2007] Binda, C.; Wang, J.; Pisani, L.; Caccia, C.; Carotti, A.; Salvati, P.; Edmondson, D.E.; Mattevi, A. Structures of human monoamine oxidase B complexes with selective noncovalent inhibitors: safinamide and coumarin analogs (2007), J. Med. Chem., 50, 5848-5852.
[La Regina 2007] La Regina, G.; Silvestri, R.; Artico, M.; Lavecchia, A.; Novellino, E.; Befani, O.; Turini, P.; Agostinelli, E. New pyrrole inhibitors of monoamine oxidase: synthesis, biological evaluation, and structural determinants of MAO-A and MAO-B selectivity (2007), J. Med. Chem., 50, 922-931.
[Akyuez 2007] Akyuez, M.A.; Erdem, S.S.; Edmondson, D.E. The aromatic cage in the active site of monoamine oxidase B: effect on the structural and electronic properties of bound benzylamine and p-nitrobenzylamine (2007), J. Neural Transm., 114, 693-698.
[Cruz 2007] Cruz, F.; Edmondson, D.E. Kinetic properties of recombinant MAO-A on incorporation into phospholipid nanodisks (2007), J. Neural Transm., 114, 699-702.
[Alia-Klein 2008a] Alia-Klein, N.; Goldstein, R.Z.; Kriplani, A.; Logan, J.; Tomasi, D.; Williams, B.; Telang, F.; Shumay, E.; Biegon, A.; Craig, I.W.; Henn, F.; Wang, G.J.; Volkow, N.D.; Fowler, J.S. Brain monoamine oxidase A activity predicts trait aggression (2008), J. Neurosci., 28, 5099-5104.
[Ogunrombi 2007] Ogunrombi, M.O.; Malan, S.F.; TerreBlanche, G.; Castagnoli, K.; Castagnoli, N.; Bergh, J.J.; Petzer, J.P. Neurotoxicity studies with the monoamine oxidase B substrate 1-methyl-3-phenyl-3-pyrroline (2007), Life Sci., 81, 458-467.
[Gabilondo 2008] Gabilondo, A.M.; Hostalot, C.; Garibi, J.M.; Meana, J.J.; Callado, L.F. Monoamine oxidase B activity is increased in human gliomas (2008), Neurochem. Int., 52, 230-234.
[Ramadan 2007] Ramadan, Z.B.; Wrang, M.L.; Tipton, K.F. Species differences in the selective inhibition of monoamine oxidase (1-methyl-2-phenylethyl)hydrazine and its potentiation by cyanide (2007), Neurochem. Res., 32, 1783-1790.
[Cicin-Sain 2007] Cicin-Sain, L.; Matosic, A.; Mokrovic, G.; Balija, M.; Marusic, S.; Jernej, B. Platelet monoamine oxidase kinetics, alcoholism subtypes and cigarette smoking (2007), Neuropsychobiology, 56, 138-145.
[Kersting 2007] Kersting, A.; Kroker, K.; Horstmann, J.; Baune, B.T.; Hohoff, C.; Mortensen, L.S.; Neumann, L.C.; Arolt, V.; Domschke, K. Association of MAO-A variant with complicated grief in major depression (2007), Neuropsychobiology, 56, 191-196.
[Sjoeberg 2008] Sjoeberg, R.L.; Ducci, F.; Barr, C.S.; Newman, T.K.; Dellosso, L.; Virkkunen, M.; Goldman, D. A non-additive interaction of a functional MAO-A VNTR and testosterone predicts antisocial behavior (2008), Neuropsychopharmacology, 33, 425-430.
[Frazzetto 2007] Frazzetto, G.; Di Lorenzo, G.; Carola, V.; Proietti, L.; Sokolowska, E.; Siracusano, A.; Gross, C.; Troisi, A. Early trauma and increased risk for physical aggression during adulthood: the moderating role of MAOA genotype (2007), PLoS ONE, 2, e486.
[Tadic 2007] Tadic, A.; Rujescu, D.; Mueller, M.J.; Kohnen, R.; Stassen, H.H.; Dahmen, N.; Szegedi, A. A monoamine oxidase B gene variant and short-term antidepressant treatment response (2007), Prog. Neuropsychopharmacol. Biol. Psychiatry, 31, 1370-1377.
[Muck-Seler 2008] Muck-Seler, D.; Sagud, M.; Mustapic, M.; Nedic, G.; Babic, A.; Mihaljevic Peles, A.; Jakovljevic, M.; Pivac, N. The effect of lamotrigine on platelet monoamine oxidase type B activity in patients with bipolar depression (2008), Prog. Neuropsychopharmacol. Biol. Psychiatry, 32, 1195-1198.
[Domschke 2008] Domschke, K.; Hohoff, C.; Mortensen, L.S.; Roehrs, T.; Deckert, J.; Arolt, V.; Baune, B.T. Monoamine oxidase A variant influences antidepressant treatment response in female patients with Major Depression (2008), Prog. Neuropsychopharmacol. Biol. Psychiatry, 32, 224-228.
[Lee 2008a] Lee, B.C.; Yang, J.W.; Lee, S.H.; Kim, S.H.; Joe, S.H.; Jung, I.K.; Choi, I.G.; Ham, B.J. An interaction between the norepinephrine transporter and monoamine oxidase A polymorphisms, and novelty-seeking personality traits in Korean females (2008), Prog. Neuropsychopharmacol. Biol. Psychiatry, 32, 238-242.
[Upadhyay 2008b] Upadhyay, A.K.; Edmondson, D.E. Characterization of detergent purified recombinant rat liver monoamine oxidase B expressed in Pichia pastoris (2008), Protein Expr. Purif., 59, 349-356.
[Alia-Klein 2008b] Alia-Klein, N.; Kriplani, A.; Pradhan, K.; Ma, J.Y.; Logan, J.; Williams, B.; Craig, I.W.; Telang, F.; Tomasi, D.; Goldstein, R.Z.; Wang, G.J.; Volkow, N.D.; Fowler, J.S. The MAO-A genotype does not modulate resting brain metabolism in adults (2008), Psychiatry Res., 164, 73-76.
[Osman 2008] Osman, M.Y.; Osman, H.M. Inhibitory effect of acetylcholine on monoamine oxidase A and B activity in different parts of rat brain (2008), Arzneimittelforschung, 58, 493-496.
[Binda 2008] Binda, C.; Wang, J.; Li, M.; Hubalek, F.; Mattevi, A.; Edmondson, D.E. Structural and mechanistic studies of arylalkylhydrazine inhibition of human monoamine oxidases A and B (2008), Biochemistry, 47, 5616-5625.
[Upadhyay 2009] Upadhyay, A.K.; Edmondson, D.E. Development of spin-labeled pargyline analogues as specific inhibitors of human monoamine oxidases A and B (2009), Biochemistry, 48, 3928-3935.
[Gooden 2008] Gooden, D.M.; Schmidt, D.M.; Pollock, J.A.; Kabadi, A.M.; McCafferty, D.G. Facile synthesis of substituted trans-2-arylcyclopropylamine inhibitors of the human histone demethylase LSD1 and monoamine oxidases A and B (2008), Bioorg. Med. Chem. Lett., 18, 3047-3051.
[Prins 2009] Prins, L.H.; Petzer, J.P.; Malan, S.F. Synthesis and in vitro evaluation of pteridine analogues as monoamine oxidase B and nitric oxide synthase inhibitors (2009), Bioorg. Med. Chem., 17, 7523-7530.
[Zhao 2009] Zhao, H.; Flamand, V.; Peehl, D.M. Anti-oncogenic and pro-differentiation effects of clorgyline, a monoamine oxidase A inhibitor, on high grade prostate cancer cells (2009), BMC Med. Genomics, 2, 55.
[Wu 2009] Wu, J.B.; Chen, K.; Li, Y.; Lau, Y.F.; Shih, J.C. Regulation of monoamine oxidase A by the SRY gene on the Y chromosome (2009), FASEB J., 23, 4029-4038.
[Dunn 2008] Dunn, R.V.; Marshall, K.R.; Munro, A.W.; Scrutton, N.S. The pH dependence of kinetic isotope effects in monoamine oxidase A indicates stabilization of the neutral amine in the enzyme-substrate complex (2008), FEBS J., 275, 3850-3858.
[Wang 2009a] Wang, J.; Harris, J.; Mousseau, D.D.; Edmondson, D.E. Mutagenic probes of the role of Ser209 on the cavity shaping loop of human monoamine oxidase A (2009), FEBS J., 276, 4569-4581.
[Milczek 2008] Milczek, E.M.; Bonivento, D.; Binda, C.; Mattevi, A.; McDonald, I.A.; Edmondson, D.E. Structural and mechanistic studies of mofegiline inhibition of recombinant human monoamine oxidase B (2008), J. Med. Chem., 51, 8019-8026.
[Adjou 2008] Adjou, K.T.; Dilda, P.; Aumond, P.; Gueddari, S.; Deslys, J.P.; Dormont, D.; Seman, M. Increase of monoamine oxidase-B activity in the brain of scrapie-infected hamsters (2008), Neurochem. Int., 52, 1416-1421.
[Yoo 2009] Yoo, H.J.; Lee, S.K.; Park, M.; Cho, I.H.; Hyun, S.H.; Lee, J.C.; Yang, S.Y.; Kim, S.A. Family- and population-based association studies of monoamine oxidase A and autism spectrum disorders in Korean (2009), Neurosci. Res., 63, 172-176.
[Petzer 2009] Petzer, J.P.; Castagnoli, N.; Schwarzschild, M.A.; Chen, J.F.; Van der Schyf, C.J. Dual-target-directed drugs that block monoamine oxidase B and adenosine A(2A) receptors for Parkinsons disease (2009), Neurotherapeutics, 6, 141-151.
[Wang 2009b] Wang, J.; Edmondson, D.E. High-level expression and purification of rat monoamine oxidase A (MAO A) in Pichia pastoris: comparison with human MAO A (2009), Protein Expr. Purif., 70, 211-217.
[van der Vegt 2009] van der Vegt, E.J.; Oostra, B.A.; Arias-Vasquez, A.; van der Ende, J.; Verhulst, F.C.; Tiemeier, H. High activity of monoamine oxidase A is associated with externalizing behaviour in maltreated and nonmaltreated adoptees (2009), Psychiatr. Genet., 19, 209-211.
[Real 2009] Real, C.; Seif, I.; Adrien, J.; Escourrou, P. Ondansetron and fluoxetine reduce sleep apnea in mice lacking monoamine oxidase A (2009), Respir. Physiol. Neurobiol., 168, 230-238.
[Ravikumar 2010] Ravikumar, K.; Sridhar, B. Two polymorphs of safinamide, a selective and reversible inhibitor of monoamine oxidase B (2010), Acta Crystallogr. Sect. C, 66, o317-o320.
[Shen 2010] Shen, H.W.; Wu, C.; Jiang, X.L.; Yu, A.M. Effects of monoamine oxidase inhibitor and cytochrome P450 2D6 status on 5-methoxy-N,N-dimethyltryptamine metabolism and pharmacokinetics (2010), Biochem. Pharmacol., 80, 122-128.
[Edmondson 2009] Edmondson, D.E.; Binda, C.; Wang, J.; Upadhyay, A.K.; Mattevi, A. Molecular and mechanistic properties of the membrane-bound mitochondrial monoamine oxidases (2009), Biochemistry, 48, 4220-4230.
[Alcaro 2010] Alcaro, S.; Gaspar, A.; Ortuso, F.; Milhazes, N.; Orallo, F.; Uriarte, E.; Yanez, M.; Borges, F. Chromone-2- and -3-carboxylic acids inhibit differently monoamine oxidases A and B (2010), Bioorg. Med. Chem. Lett., 20, 2709-2712.
[Geldenhuys 2010] Geldenhuys, W.J.; Darvesh, A.S.; Funk, M.O.; Van der Schyf, C.J.; Carroll, R.T. Identification of novel monoamine oxidase B inhibitors by structure-based virtual screening (2010), Bioorg. Med. Chem. Lett., 20, 5295-5298.
[Manley-King 2009] Manley-King, C.I.; TerreBlanche, G.; Castagnoli, N.; Bergh, J.J.; Petzer, J.P. Inhibition of monoamine oxidase B by N-methyl-2-phenylmaleimides (2009), Bioorg. Med. Chem., 17, 3104-3110.
[Strydom 2010] Strydom, B.; Malan, S.F.; Castagnoli, N.; Bergh, J.J.; Petzer, J.P. Inhibition of monoamine oxidase by 8-benzyloxycaffeine analogues (2010), Bioorg. Med. Chem., 18, 1018-1028.
[Luehr 2010] Luehr, S.; Vilches-Herrera, M.; Fierro, A.; Ramsay, R.R.; Edmondson, D.E.; Reyes-Parada, M.; Cassels, B.K.; Iturriaga-Vasquez, P. 2-Arylthiomorpholine derivatives as potent and selective monoamine oxidase B inhibitors (2010), Bioorg. Med. Chem., 18, 1388-1395.
[Chimenti 2010a] Chimenti, F.; Secci, D.; Bolasco, A.; Chimenti, P.; Granese, A.; Carradori, S.; Maccioni, E.; Cardia, M.C.; Yanez, M.; Orallo, F.; Alcaro, S.; Ortuso, F.; Cirilli, R.; Ferretti, R.; Distinto, S.; Kirchmair, J.; Langer, T. Synthesis, semipreparative HPLC separation, biological evaluation, and 3D-QSAR of hydrazothiazole derivatives as human monoamine oxidase B inhibitors (2010), Bioorg. Med. Chem., 18, 5063-5070.
[Yagodina 2009] Yagodina, O. Enzymological characteristic of monoamine oxidase from the visual ganglia of the Pacific squid Todarodes pacificus (2009), Dokl. Biochem. Biophys., 428, 284-287.
[Hu 2010] Hu, K.; Zhang, L.; Li, X.; Zhao, S. Rapid screening of monoamine oxidase B inhibitors in natural extracts by capillary electrophoresis after enzymatic reaction at capillary inlet (2010), J. Chromatogr. B, 878, 3156-3160.
[Goren 2010] Goren, T.; Adar, L.; Sasson, N.; Weiss, Y.M. Clinical pharmacology tyramine challenge study to determine the selectivity of the monoamine oxidase type B (MAO-B) inhibitor rasagiline (2010), J. Clin. Pharmacol., 50, 1420-1428.
[Chimenti 2009a] Chimenti, F.; Secci, D.; Bolasco, A.; Chimenti, P.; Bizzarri, B.; Granese, A.; Carradori, S.; Yanez, M.; Orallo, F.; Ortuso, F.; Alcaro, S. Synthesis, molecular modeling, and selective inhibitory activity against human monoamine oxidases of 3-carboxamido-7-substituted coumarins (2009), J. Med. Chem., 52, 1935-1942.
[Chimenti 2009b] Chimenti, F.; Fioravanti, R.; Bolasco, A.; Chimenti, P.; Secci, D.; Rossi, F.; Yanez, M.; Orallo, F.; Ortuso, F.; Alcaro, S. Chalcones: a valid scaffold for monoamine oxidases inhibitors (2009), J. Med. Chem., 52, 2818-2824.
[Pisani 2009] Pisani, L.; Muncipinto, G.; Miscioscia, T.F.; Nicolotti, O.; Leonetti, F.; Catto, M.; Caccia, C.; Salvati, P.; Soto-Otero, R.; Mendez-Alvarez, E.; Passeleu, C.; Carotti, A. Discovery of a novel class of potent coumarin monoamine oxidase B inhibitors: development and biopharmacological profiling of 7-[(3-chlorobenzyl)oxy]-4-[(methylamino)methyl]-2H-chromen-2-one methanesulfonate (NW-1772) as a highly potent, selective, revers (2009), J. Med. Chem., 52, 6685-6706.
[Dreiseitel 2009] Dreiseitel, A.; Korte, G.; Schreier, P.; Oehme, A.; Locher, S.; Domani, M.; Hajak, G.; Sand, P.G. Berry anthocyanins and their aglycons inhibit monoamine oxidases A and B (2009), Pharmacol. Res., 59, 306-311.
[McDonald 2010] McDonald, G.R.; Olivieri, A.; Ramsay, R.R.;, Holt, A. On the formation and nature of the imidazoline I2 binding site on human monoamine oxidase-B (2010), Pharmacol. Res., 62, 475-488.
[Wang 2011] Wang, J.; Edmondson, D.E. 2H kinetic isotope effects and pH dependence of catalysis as mechanistic probes of rat monoamine oxidase A: comparisons with the human enzyme (2011), Biochemistry, 50, 7710-7717.
[Basova 2011] Basova, I.; Yagodina, O. Catalytic characteristics of monoamine oxidase of whitefish Coregonus lavaretus ludoga (2011), J. Evol. Biochem. Physiol., 47, 321-327.
[Pisani 2013] Pisani, L.; Barletta, M.; Soto-Otero, R.; Nicolotti, O.; Mendez-Alvarez, E.; Catto, M.; Introcaso, A.; Stefanachi, A.; Cellamare, S.; Altomare, C.; Carotti, A. Discovery, biological evaluation, and structure-activity and -selectivity relationships of 6'-substituted (E)-2-(benzofuran-3(2H)-ylidene)-N-methylacetamides, a novel class of potent and selective monoamine oxidase inhibitors (2013), J. Med. Chem., 56, 2651-2664.
[Mathew 2015] Mathew, B.; Mathew, G.E.; Ucar, G.; Baysal, I.; Suresh, J.; Vilapurathu, J.K.; Prakasan, A.; Suresh, J.K.; Thomas, A. Development of fluorinated methoxylated chalcones as selective monoamine oxidase-B inhibitors Synthesis, biochemistry and molecular docking studies (2015), Bioorg. Chem., 62, 22-29 .
[Sun 2013] Sun, Y.; Chen, J.; Chen, X.; Huang, L.; Li, X. Inhibition of cholinesterase and monoamine oxidase-B activity by tacrine-homoisoflavonoid hybrids (2013), Bioorg. Med. Chem., 21, 7406-7417 .
[Koc 2014] Koc, G.?.; Tan, O.U.; Ucar, G.; Yildirim, E.; Erol, K.; Palaska, E. Synthesis and monoamine oxidase inhibitory activities of some 3-(4-fluorophenyl)-5-aryl-n-substituted-4,5-dihydro-(1H)-pyrazole-1-carbothioamide derivatives (2014), Drug Res., 64, 591-598 .
[Tzvetkov 2017] Tzvetkov, N.T.; Stammler, H.G.; Neumann, B.; Hristova, S.; Antonov, L.; Gastreich, M. Crystal structures, binding interactions, and ADME evaluation of brain penetrant N-substituted indazole-5-carboxamides as subnanomolar, selective monoamine oxidase B and dual MAO-A/B inhibitors (2017), Eur. J. Med. Chem., 127, 470-492 .
[Bonaiuto 2013] Bonaiuto, E.; Milelli, A.; Cozza, G.; Tumiatti, V.; Marchetti, C.; Agostinelli, E.; Fimognari, C.; Hrelia, P.; Minarini, A.; Di Paolo, M.L. Novel polyamine analogues from substrates towards potential inhibitors of monoamine oxidases (2013), Eur. J. Med. Chem., 70, 88-101 .
[Dasgupta 2017] Dasgupta, S.; Mukherjee, S.; Mukhopadhyay, B.P.; Banerjee, A.; Mishra, D.K. Recognition dynamics of dopamine to human monoamine oxidase B role of Leu171/Gln206 and conserved water molecules in the active site cavity (2017), J. Biomol. Struct. Dyn., 24, 1-24 .
[Yagodina 2013b] Yagodina, O.; Basova, I. Comparative enzymologic study of catalytical properties of liver monoamine oxidases of sturgeon fish (2013), J. Evol. Biochem. Physiol., 49, 300-308 .
[Basova 2013b] Basova, I.; Yagodina, O. Enzymologic characteristics of monoamine oxidase from liver of the skipjack tuna Katsuwonus pelamis (2013), J. Evol. Biochem. Physiol., 49, 562-569 .
[Basova 2015] Basova, I.; Basova, N.; Yagodina, O. Catalytic properties of liver monoamine oxidase in the chum salmon Oncorhynchus keta (2015), J. Evol. Biochem. Physiol., 51, 370-377 .
[Sampaio 2016] Sampaio, T.B.; Da Rocha, J.T.; Prigol, M.; Saraiva, R.A.; Nogara, P.F.; Stein, A.L.; da Rocha, J.B.; Zeni, G.; Nogueira, C.W. 4-Organoseleno-isoquinolines selectively and reversibly inhibit the cerebral monoamine oxidase B activity (2016), J. Mol. Neurosci., 59, 135-145 .
[Ahmad 2018] Ahmad, S.; Zaib, S.; Jalil, S.; Shafiq, M.; Ahmad, M.; Sultan, S.; Iqbal, M.; Aslam, S.; Iqbal, J. Synthesis, characterization, monoamine oxidase inhibition, molecular docking and dynamic simulations of novel 2,1-benzothiazine-2,2-dioxide derivatives (2018), Bioorg. Chem., 80, 498-510 .
[Qhobosheane 2019] Qhobosheane, M.; Legoabe, L.; Petzer, A.; Petzer, J. The monoamine oxidase inhibition properties of C6-mono- and N3/C6-disubstituted derivatives of 4(3H)-quinazolinone (2019), Bioorg. Chem., 85, 60-65 .
[Herter 2018] Herter, S.; Medina, F.; Wagschal, S.; Benhaaim, C.; Leipold, F.; Turner, N. Mapping the substrate scope of monoamine oxidase (MAO-N) as a synthetic tool for the enantioselective synthesis of chiral amines (2018), Bioorg. Med. Chem., 26, 1338-1346 .
[Cheng 2019] Cheng, K.; Li, S.; Lv, X.; Tian, Y.; Kong, H.; Huang, X.; Duan, Y.; Han, J.; Xie, Z.; Liao, C. Design, synthesis and biological evaluation of novel human monoamine oxidase B inhibitors based on a fragment in an X-ray crystal structure (2019), Bioorg. Med. Chem. Lett., 29, 1012-1018 .
[Li 2017] Li, G.; Yao, P.; Gong, R.; Li, J.; Liu, P.; Lonsdale, R.; Wu, Q.; Lin, J.; Zhu, D.; Reetz, M. Simultaneous engineering of an enzymes entrance tunnel and active site The case of monoamine oxidase MAO-N (2017), Chem. Sci., 8, 4093-4099 .
[Reis 2018] Reis, J.; Manzella, N.; Cagide, F.; Mialet-Perez, J.; Uriarte, E.; Parini, A.; Borges, F.; Binda, C. Tight-binding inhibition of human monoamine oxidase B by chromone analogs a kinetic, crystallographic, and biological analysis (2018), J. Med. Chem., 61, 4203-4212 .
[Yang 2017] Yang, D.; Wang, R.; Zhu, J.; Cao, Q.; Qin, J.; Zhu, H.; Qian, S. Synthesis, crystal structures, molecular docking, vitro monoamine oxidase-B inhibitory activity of transition metal complexes with 2-{4-[bis (4-fluorophenyl)methyl]piperazin-1-yl} acetic acid (2017), J. Mol. Struct., 1128, 493-498 .